Isoquinoline
KEGG compound C06323
Also called: 2-Benzazine; Benzo[c]pyridine

Properties:
* Formula: C9H7N
* Exact mass: 129.0578
* Mol weight: 129.16

Reactions:
* Isoquinoline + Acceptor + H2O <=> Isocarbostyril + Reduced acceptor (R05151, EC 1.3.99.16)

Cross-references:
* CAS: 119-65-3
* PubChem: 8559
* ChEBI: 16092
* PDB-CCD: ISQ[PDBj]
* J-GLOBAL: J43.394B
